chromium histidinate
Rattus norvegicus, Comparative Toxicogenomics Database, MeSH C499843

Interactions in context:
- chromium histidinate inhibits the reaction [Dietary Fats results in decreased expression of HMOX1 protein] (PMID 21539728)
- chromium histidinate inhibits the reaction [Dietary Fats results in decreased expression of NFE2L2 protein] (PMID 21539728)
- chromium histidinate inhibits the reaction [Streptozocin results in decreased expression of NFE2L2 protein] (PMID 22790776)
- chromium histidinate inhibits the reaction [Streptozocin results in decreased expression of NFKBIA protein] (PMID 22790776)
- chromium histidinate inhibits the reaction [Dietary Fats results in increased expression of RELA protein] (PMID 21539728)
- chromium histidinate inhibits the reaction [Dietary Fats results in decreased expression of SLC2A2 protein] (PMID 21539728)
